Reaction: RH + H2O2 + chloride = Chlorides + 2 H2O
Not balanced or not checked.

The same reaction in each source database:
- ModelSEED: H2O2 + H+ + Cl- + RH = 2 H2O + Chlorides

Names: CPO; CHLORIDE-PEROXIDASE-RXN.c; chloride peroxidase; chloride:hydrogen-peroxide oxidoreductase; chloroperoxidase; vanadium haloperoxidase
EC numbers: 1.11.1.10 (chloride peroxidase)
Source identifiers: ModelSEED rxn19300
MetaNetX MNXR175362
